Target: ANAPC1
Organism: Homo sapiens
Identifier: Q9H1A4
Protein name: Anaphase-promoting complex subunit 1

Regulation collected from pathway and interaction resources:
1. CDC16 (Cell division cycle protein 16 homolog) activates ANAPC1 [CancerCellMap, HINT, NetPath, Wang; PMID 10500174, 26083744, 26496610, 27120157, 27259151, 27509861, 27522463, 31455778, 32307883, 33789095, 33961781, 35271311, 37735619]
2. ANAPC2 (Anaphase-promoting complex subunit 2) activates ANAPC1 [CancerCellMap, HINT, NetPath, Wang; PMID 10500174, 12956947, 26083744, 27120157, 27259151, 27509861, 27522463, 31455778, 32307883, 33789095, 35271311, 37735619]
3. ANAPC5 (Anaphase-promoting complex subunit 5) activates ANAPC1 [CancerCellMap, HINT, NetPath, Wang; PMID 10500174, 12956947, 26083744, 27120157, 27259151, 27509861, 27522463, 31455778, 32307883, 33789095, 33961781, 37735619]
4. CDC23 (Cell division cycle protein 23 homolog) activates ANAPC1 [CancerCellMap, HINT, NetPath, Wang; PMID 10500174, 26083744, 26496610, 27120157, 27259151, 27509861, 27522463, 31455778, 32307883, 33789095, 35271311, 37735619]
5. CDC27 (Cell division cycle protein 27 homolog) activates ANAPC1 [CancerCellMap, HINT, NetPath, Wang; PMID 10500174, 20360068, 26083744, 27120157, 27259151, 27509861, 31455778, 32307883, 33789095, 35271311, 35440621, 37735619]
6. CDK1 (Cyclin-dependent kinase 1) activates ANAPC1 [ACSN, HPRD, NetworKIN, PhosphoSite, SIGNOR, Wang, iPTMnet, phosphoELM; PMID 12124778, 15279786, 15917306, 17303408, 17660363, 18590585, 19652693, 7575488, 14657031, 15302935, 16565220, 17570479]
7. ANAPC10 (Anaphase-promoting complex subunit 10) activates ANAPC1 [CancerCellMap, HINT, NetPath, Wang; PMID 10500174, 26083744, 27120157, 27259151, 27509861, 27522463, 31455778, 32307883, 33789095, 37735619]
8. ANAPC4 (Anaphase-promoting complex subunit 4) activates ANAPC1 [CancerCellMap, HINT, NetPath, Wang; PMID 10500174, 12956947, 26083744, 27120157, 27509861, 31455778, 32307883, 33789095, 35271311, 37735619]
9. CDC26 (Anaphase-promoting complex subunit CDC26) activates ANAPC1 [HINT, Wang; PMID 26083744, 27120157, 27509861, 31455778, 32307883, 33789095, 33961781, 35271311]
10. FBXO5 (F-box only protein 5) inhibits ANAPC1 [ACSN, HINT; PMID 15279786, 17303408, 17660363, 18590585, 7575488, 16921029, 26083744, 33961781]
11. PLK1 (Serine/threonine-protein kinase PLK1) activates ANAPC1 [ACSN, HPRD, PhosphoNetworks, PhosphoSite, SIGNOR, Wang, iPTMnet, phosphoELM; PMID 18931676, 19270156, 19622404, 19686080, 14657031, 15302935, 16565220, 27120157]
12. CDC14A (Dual specificity protein phosphatase CDC14A) inhibits ANAPC1 [ACSN, Wang; PMID 15279786, 17303408, 17660363, 18590585, 20144767, 7575488]
13. CDC20 (Cell division cycle protein 20 homolog) activates ANAPC1 [HINT, HPRD, Wang; PMID 11438673, 27120157, 27509861, 27522463, 31455778, 32307883]
14. FZR1 (Fizzy-related protein homolog) activates ANAPC1 [CancerCellMap, HINT, NetPath, Wang; PMID 10500174, 12956947, 26083744, 27259151, 33961781, 37735619]
15. BUB1B (Mitotic checkpoint serine/threonine-protein kinase BUB1 beta) inhibits ANAPC1 [HINT, Wang; PMID 25852190, 27509861, 32307883, 32707033]
16. CCNB1 (G2/mitotic-specific cyclin-B1) activates ANAPC1 [HINT, Wang; PMID 20080579, 22193957]
17. GSK3A (Glycogen synthase kinase-3 alpha) activates ANAPC1 [CA1, Cui2007, Wang; PMID 8638126, 9601641]
18. MAD2L1 (Mitotic spindle assembly checkpoint protein MAD2A) inhibits ANAPC1 [HINT, Wang; PMID 26496610, 33961781]
19. ANAPC13 (Anaphase-promoting complex subunit 13) activates ANAPC1 [HINT, Wang; PMID 33961781]
20. ANAPC7 (Anaphase-promoting complex subunit 7) activates ANAPC1 [NetPath, Wang; PMID 10500174]
21. CDK2 (Cyclin-dependent kinase 2) inhibits ANAPC1 [NetworKIN, Wang; PMID 17570479]
22. Signalling regulators without a cited paper, each activates ANAPC1: ADRM1, ANAPC11, CDC14B, CHP1, CHP2, HSPB1, IDE, PAAF1, POMP, PPP3CA, PPP3CB, PPP3CC, PPP3R1, PPP3R2, PSMA1, PSMA2, PSMA3, PSMA4, PSMA5, PSMA6, PSMA7, PSMA8, PSMB1, PSMB10, PSMB11, PSMB2, PSMB3, PSMB4, PSMB5, PSMB6, PSMB7, PSMB8, PSMB9, PSMC1, PSMC2, PSMC3, PSMC4, PSMC5, PSMC6, PSMD1, PSMD10, PSMD11, PSMD12, PSMD13, PSMD14, PSMD2, PSMD3, PSMD4, PSMD5, PSMD6, PSMD7, PSMD8, PSMD9, PSME1, PSME2, PSME3, PSME4, PSMF1, RAD23B, SEM1, SLC10A2, TRIP12, UBE3A, UBE3C, UBQLN1, UBR1, UBXN1, UCHL5 [Wang]
23. Signalling regulators without a cited paper, each inhibits ANAPC1: BUB3, CCNE1, CCNE2, MAD2L2 [Wang]
24. AR (Androgen receptor) regulates transcription of ANAPC1 [HTRIdb; PMID 20610535]
25. FOXP3 (Forkhead box protein P3) regulates transcription of ANAPC1 [HTRIdb; PMID 20554955]
26. hsa-let-7b-5p targets the mRNA of ANAPC1 [miRTarBase; PMID 26540468]
27. Phosphorylation at Thr291 by CDK1 [HPRD, KEA, PhosphoSite, phosphoELM; PMID 14657031]; PLK1 [HPRD, KEA, PhosphoSite, phosphoELM; PMID 14657031]
28. Phosphorylation at Ser355 by CDK1 [HPRD, KEA, PhosphoSite, SIGNOR, phosphoELM; PMID 14657031]; PLK1 [HPRD, KEA, PhosphoSite, SIGNOR, phosphoELM; PMID 14657031]
29. Phosphorylation at Ser364 by CDK1 [KEA; PMID 14657031]
30. Phosphorylation at Ser373 by CDK1 [KEA, PhosphoSite, phosphoELM; PMID 14657031]; PLK1 [KEA, PhosphoSite, phosphoELM; PMID 14657031]
31. Phosphorylation at Ser377 by CDK1 [HPRD, KEA, PhosphoSite, phosphoELM; PMID 14657031, 17570479]; PLK1 [HPRD, KEA, PhosphoSite, phosphoELM; PMID 14657031]
32. Phosphorylation at Thr520 by PLK1 [HPRD, KEA, PhosphoSite, phosphoELM; PMID 14657031]
33. Phosphorylation at Thr530 by CDK1 [HPRD, KEA, PhosphoSite, phosphoELM; PMID 14657031]; PLK1 [HPRD, KEA, PhosphoSite, phosphoELM; PMID 14657031]
34. Phosphorylation at Thr537 by CDK1 [KEA, PhosphoSite, phosphoELM; PMID 14657031, 17570479]
35. Phosphorylation at Ser547 by CDK1 [HPRD, KEA, PhosphoSite, phosphoELM; PMID 14657031]; PLK1 [HPRD, KEA, PhosphoSite, phosphoELM; PMID 14657031]
36. Phosphorylation at Ser555 by CDK1 [HPRD, KEA, PhosphoSite, phosphoELM; PMID 14657031]
37. Phosphorylation at Ser686 by PLK1 [HPRD, KEA, PhosphoSite, phosphoELM; PMID 14657031, 16565220]
38. Phosphorylation at Ser688 by CDK1 [HPRD, KEA, PhosphoSite, phosphoELM; PMID 14657031, 15302935, 16565220]; PLK1 [HPRD, KEA, PhosphoSite, phosphoELM; PMID 14657031, 15302935, 16565220]
39. Phosphorylation at Thr701 by CDK1 [HPRD, KEA, PhosphoSite, phosphoELM; PMID 14657031]; PLK1 [HPRD, KEA, PhosphoSite, phosphoELM; PMID 14657031]
40. Binding partners, no direction known: ANAPC1 [CancerCellMap, NetPath; PMID 10500174]; AXIN1 [CA1, Cui2007, Wang; PMID 9556553, 9601641, 9734785]

Intercellular roles and location: intracellular, transmembrane
NetPath pathways: Transforming growth factor beta (TGF-beta) receptor